Glycerol degradation via glycerol kinase pathway in Azorhizobium caulinodans (strain ATCC 43989 / DSM 5975 / JCM 20966 / LMG 6465 / NBRC 14845 / NCIMB 13405 / ORS 571)

Class: Polyol metabolism

Sub-pathway: sn-glycerol 3-phosphate from glycerol
Step 1 of 1: Glycerol kinase, gene glpK (AZC_2710), UniProt A8I8V7, EC 2.7.1.30
  glycerol + ATP = sn-glycerol 3-phosphate + ADP + H(+) [RHEA:21644]
  Regulation: Inhibited by fructose 1,6-bisphosphate (FBP).
  Evidence for the pathway: by sequence model
